# Ensulizole Drug Metabolism (SMP0130813)

Organism: Homo sapiens
Category: Metabolite Pathway / Metabolic

## Summary
Ensulizole is a drug that is not metabolized by the human body as determined by current research and biotransformer analysis. Ensulizole passes through the liver and is then excreted from the body mainly through the kidney.

## Proteins
Solute carrier organic anion transporter family member 1B1 (SLCO1B1, Q9Y6L6)

## Compounds and other labels in the diagram
Liver

## References
PMID 29126136, PMID 10358072, PMID 10601278, PMID 10644574